Ral guanine nucleotide dissociation stimulator (RALGDS, UniProt Q12967)

Organism: Homo sapiens

Reactions it takes part in:
GTPase HRas with GDP => Ral guanine nucleotide dissociation stimulator
Ral guanine nucleotide dissociation stimulator => Ras-related protein Ral-A

Regulation:
GTPase HRas activates (+) Ral guanine nucleotide dissociation stimulator
Ral guanine nucleotide dissociation stimulator activates (+) Ras-related protein Ral-A

Function:
Stimulates the dissociation of GDP from the Ras-related RalA and RalB GTPases which allows GTP binding and activation of the GTPases. Interacts and acts as an effector molecule for R-Ras, H-Ras, K-Ras, and Rap.